EC 4.2.3.45: phyllocladan-16alpha-ol synthase

Other names: PaDC1
Class: Lyases (EC 4.-.-.-) > Carbon-oxygen lyases (EC 4.2.-.-) > Acting on phosphates (EC 4.2.3.-)
Reaction catalysed:
- (+)-copalyl diphosphate + H2O = phyllocladan-16alpha-ol + diphosphate
Rhea reactions: (+)-copalyl diphosphate + H2O = phyllocladan-16alpha-ol + diphosphate (RHEA:26430)
Cofactors recorded on its proteins: Mg(2+) (1)

Swiss-Prot proteins (1 in 1 organisms):
- Diaporthe amygdali (Fusicoccum amygdali): PaDC1 (B2DBF0)
